acylsucrose biosynthesis (Solanum habrochaites) (part 2 of 2)

Organisms with evidence: Solanum habrochaites, Solanum habrochaites, Solanum habrochaites, Solanum habrochaites, Solanum habrochaites
Source: PlantCyc 17.0

Reaction steps (part 2 of 2):
4. 3-(2-methylbutanoyl)-4-(3-methylbutanoyl)sucrose + lauroyl-CoA => 3'-dodecanoyl-3-(2-methylbutanoyl)-4-(3-methylbutanoyl)sucrose + coenzyme A (EC 2.3.1; RXN18C3-44)
   enzyme: sucrose 3-(2-methyl)butyryl-4-isovaleroyl-3'-lauroyltransferase, encoded by ASAT3-F; inhibited by lauroyl-CoA; evidence: PMID 25862303. Note: A number of ASAT3-like genes have been identified in the genome of Solanum habrochaites in various accessions indicating that the encoded acyltransferases are responsible for the diversity of acylsucroses with a broad scope of acylation pattern in the furanose moiety of the sucrose backbone [PMID 23054567, 25862303]. The accession 1777 of Solanum habrochaites expressed two ASAT3 genes, one which fell in a gene cluster of a phylogenetic tree characterized by primarily pyranose (P) acylation, i.e. ASAT3-P and one (ASAT3-F) which was able to decorate the furanose (F) moiety in the diverse acylsucroses found in this species. The molecular function of the ASAT3-F gene encoding protein was investigated in in vitro assays with recombinant enzyme purified from the heterologous host E. coli. It could be shown that ASAT3-F was able to acylate the furanose 3'-position of sucrose-3-(2-methyl)butyryl-4-isovalerate using isovaleryl-CoA as acyl donor forming sucrose-3-(2-methyl)butyryl-4-isovaleroyl-3'-isovalerate in the process. Furthermore, the ASAT3-F encoded protein of the accession 1777 also utilized lauroyl-CoA as acyl donor and fenerated sucrose-3-(2-methyl)butyryl-4-isovaleroyl-3'-laurate from sucrose-3-(2-methyl)butyryl-4-isovalerate. The ASAT3-F encoded protein from Solanum habrochaites accession 1777 was substrate inhibited by lauroyl-CoA (Ki = 5.5 uM) whereas isovaleryl-CoA did not inhibit the respective acylation reaction.
   enzyme: sucrose 3-(2-methyl)butyryl-4-isovaleroyl-3'-lauroyltransferase, encoded by ASAT3-F; inhibited by lauroyl-CoA; evidence: PMID 25862303. Note: The genome of Solanum habrochaites has been shown to contain a number of ASAT3-like proteins in various accessions of this species which most likely contributes to the observed diversity of acylsucroses, which is especially manifested in the acyl decoration of furanose moiety of the sucrose scaffold [PMID 23054567, 25862303]. The accession 1731 of Solanum habrochaites expressed two ASAT3 genes, one which fell in a gene cluster of a phylogenetic tree characterized by primarily pyranose (P) acylation, i.e. ASAT3-P and one (ASAT3-F) which was responsible for acylating the furanose (F) moiety in the diverse acylsucroses found in this species. The molecular function of the ASAT3-F gene encoding protein from the Solanum habrochaites 1731 accession was characterized in in vitro assays. The ASAT3-F gene was expressed in E. coli, purified and subjected to biochemical assays to determine substrate specificity. It could be shown that ASAT3-F was able to both acylate the furanose 3'-position of the pyranose ring of sucrose-3-(2-methyl)butyryl-4-isovalerate with either isovaleryl-CoA as acyl donor forming sucrose-3-(2-methyl)butyryl-4-isovaleroyl-3'-isovalerate, or lauroyl-CoA generating sucrose-3-(2-methyl)butyryl-4-isovaleroyl-3'-laurate in the process. The ASAT3-F encoded protein from Solanum habrochaites accession 1731 was substrate inhibited by both lauroyl-CoA (Ki = 5.2 uM) and isovaleryl-CoA (Ki = 250 uM).
   follows step 1
5. 3'-dodecanoyl-3-(2-methylbutanoyl)-4-(3-methylbutanoyl)sucrose + acetyl-CoA => 2-acetyl-3'-dodecanoyl-3-(2-methylbutanoyl)-4-(3-methylbutanoyl)sucrose + coenzyme A (EC 2.3.1; RXN18C3-45)
   enzyme: sucrose 3-(2-methyl)butyryl-4-isovaleroyl-3'-lauroyl-2-acetyltransferase, encoded by ASAT4; evidence: PMID 23054567. Note: A number of ASAT4-like genes have been identified in the genome of Solanum habrochaites in various accessions indicating that the encoded acetyltransferases are adding to the observed diversity of. The accession 2098 of Solanum habrochaites expressed an ASAT4 gene (formerly referred to AT2) which was able to acetylate the pyranose moiety of the diverse acylsucroses found in this species. The molecular function of the ASAT4 gene encoding protein was demonstrated in in vitro assays with recombinant enzyme purified from the yeast Pichia pastoris. It could be shown that the ASAT4 encoded enzyme was able to acetylate the pyranose 2-position of sucrose-3-(2-methyl)butyryl-4-isovaleroyl-3'-laurate using acetyl-CoA as acyl donor and forming sucrose-2-acetyl-3-(2-methyl)butyryl-4-isovaleroyl-3'-laurate in the process.
   enzyme: sucrose 3-(2-methyl)butyryl-4-isovaleroyl-3'-lauroyl-2-acetyltransferase, encoded by ASAT4; evidence: PMID 23054567. Note: A number of ASAT4-like genes have been identified in the genome of Solanum habrochaites in various accessions indicating that the encoded acetyltransferases are adding to the observed diversity of. The accession 1777 of Solanum habrochaites expressed an ASAT4 gene (formerly referred to AT2) which was able to acetylate the pyranose moiety of the diverse acylsucroses found in this species. The molecular function of the ASAT4 gene encoding protein was demonstrated in in vitro assays with recombinant enzyme purified from the yeast Pichia pastoris. It could be shown that the ASAT4 encoded enzyme from Solanum habrochaites accession 1777 was able to acetylate the pyranose 2-position of sucrose-3-(2-methyl)butyryl-4-isovaleroyl-3'-laurate using acetyl-CoA as acyl donor and forming sucrose-2-acetyl-3-(2-methyl)butyryl-4-isovaleroyl-3'-laurate in the process.
   enzyme: sucrose 3-(2-methyl)butyryl-4-isovaleroyl-3'-lauroyl-2-acetyltransferase, encoded by ASAT4; evidence: PMID 23054567. Note: A number of ASAT4-like genes have been identified in the genome of Solanum habrochaites in various accessions indicating that the encoded acetyltransferases are adding to the observed diversity of. The accession 1731 of Solanum habrochaites expressed an ASAT4 gene (formerly referred to AT2) which was able to acetylate the pyranose moiety of the diverse acylsucroses found in this species. The molecular function of the ASAT4 gene encoding protein was demonstrated in in vitro assays with recombinant enzyme purified from the yeast Pichia pastoris. It could be shown that the ASAT4 encoded enzyme from Solanum habrochaites accession 1731 was able to acetylate the pyranose 2-position of sucrose-3-(2-methyl)butyryl-4-isovaleroyl-3'-laurate using acetyl-CoA as acyl donor and forming sucrose-2-acetyl-3-(2-methyl)butyryl-4-isovaleroyl-3'-laurate in the process.
6. 4-(3-methylbutanoyl)sucrose + 3-methylbutanoyl-CoA => 2,4-di(3-methylbutanoyl)sucrose + coenzyme A (EC 2.3.1; RXN18C3-42)
   enzyme: sucrose 4-isovaleroyl-2-isovaleroyltransferase, encoded by ASAT3-P; evidence: PMID 25862303. Note: A number of ASAT3-like genes have been identified in the genome of Solanum habrochaites in various accessions indicating that the encoded acyltransferases are responsible for the diversity of acylsucroses with a broad scope of acylation pattern in the furanose moiety of the sucrose backbone [PMID 23054567, 25862303]. The accession 1777 of Solanum habrochaites expressed two ASAT3 genes, one which fell in a gene cluster of a phylogenetic tree characterized by primarily pyranose (P) acylation, i.e. ASAT3-P and one (ASAT3-F) which was able to decorate the furanose (F) moiety in the diverse acylsucroses found in this species. The molecular function of the ASAT3-P gene encoding protein was investigated in in vitro assays with recombinant enzyme purified from the heterologous host E. coli. It could be shown that ASAT3-P was able to acylate the 2-position of the pyranose ring of sucrose-4-isovalerate using isovaleryl-CoA as acyl donor forming sucrose-2,4-diisovalerate in the process. Furthermore, it appears that the ASAT3-P enzyme of the accession 1777 expresses probably an double activity by subsequent acylation of sucrose-3-(2-methyl)butyryl-4-isovalerate with isovaleryl-CoA generating sucrose-3-(2-methyl)butyryl-4-isovaleroyl-3'-isovalerate and, using the same acyl donor, to form sucrose-3-(2-methyl)butyryl-4-isovaleroyl-1'-isovaleroyl-3'-isovalerate from sucrose-3-(2-methyl)butyryl-4-isovaleroyl-3'-isovalerate.
   enzyme: sucrose 4-isovaleroyl-2-isovaleroyltransferase, encoded by ASAT3-P; evidence: PMID 25862303. Note: A number of ASAT3-like genes have been identified in the genome of Solanum habrochaites in various accessions assumed to be responsible for giving rise to a multitude of acylsucroses with diverse acylation of the furanose moiety of the sucrose backbone [PMID 23054567, 25862303]. The accession 2098 of Solanum habrochaites expressed a ASAT3 gene which fell in a gene cluster of a phylogenetic tree characterized by primarily pyranose (P) acylation, but was also able to decorate the furanose (F) moiety in the diverse acylsucroses found in this species. The molecular function of the ASAT3-P gene encoding protein was investigated in vitro with recombinant enzyme purified from the heterologous host E. coli. It could be shown that ASAT3-P was able to acylate the 2-position of the pyranose ring of sucrose-4-isovalerate using isovaleryl-CoA as acyl donor forming sucrose-2,4-diisovalerate in the process. Furthermore, it appears that the ASAT3-P enzyme expresses probably an double activity by subsequent acylation of sucrose-3-(2-methyl)butyryl-4-isovalerate with isovaleryl-CoA generating sucrose-3-(2-methyl)butyryl-4-isovaleroyl-3'-isovalerate and, using the same acyl donor, to form sucrose-3-(2-methyl)butyryl-4-isovaleroyl-1'-isovaleroyl-3'-isovalerate from sucrose-3-(2-methyl)butyryl-4-isovaleroyl-3'-isovalerate.
   enzyme: sucrose 4-isovaleroyl-2-isovaleroyltransferase, encoded by ASAT3-P; evidence: PMID 25862303. Note: The genome of Solanum habrochaites contains multiple ASAT3-like proteins in various accessions of this species which is assumed to be responsible for giving rise to the observed diversity of acylsucroses with respect to the acyl decoration of furanose [PMID 23054567, 25862303]. The accession 2861 of Solanum habrochaites expressed two ASAT3 genes, one which fell in a gene cluster of a phylogenetic tree characterized by primarily pyranose (P) acylation, i.e. ASAT3-P and one (ASAT3-F) which was able to decorate the furanose (F) moiety in the diverse acylsucroses found in this species. The molecular function of the ASAT3-P gene encoding protein from the Solanum habrochaites 2861 accession was investigated in vitro with recombinant enzyme purified from the heterologous host E. coli. It could be shown that ASAT3-P was able to acylate the 2-position of the pyranose ring of sucrose-4-isovalerate using isovaleryl-CoA as acyl donor forming sucrose-2,4-diisovalerate in the process.
   enzyme: sucrose 4-isovaleroyl-2-O-isovaleroyltransferase [Solanum pennellii], encoded by ASAT3; evidence: PMID 25862303, 20113441. Note: The orthologous gene of the Solanum lycopersicum ASAT3 gene identified in the genome of Solanum pennellii and also referred to as ASAT3, has been found to encode for an acyltransferase with a divergent enzyme activity in comparison to the Solanum lycopersicum ASAT3 protein. Biochemical assays with purified Solanum pennellii ASAT3 encoded enzyme recombinant obtained from E. coli demonstrated the inability of this enzyme to accept diacylsucrose metabolites as substrates. Instead, monoacylated sucrose such as sucrose-4-isovalerate was accepted and the ASAT3 encoded protein from Solanum pennellii was shown to acylate the 2-position of the pyranose moiety using either isovaleryl-CoA or isobutanoyl-CoA as acyl donor to produce sucrose-2,4-diisovalerate and sucrose-2-isobutyryl-4-isovalerate, respectively. The in vitro assays did correspond with the in vivo found metabolites in Solanum pennellii which were shown to be not acylated on the furanose moiety of sucrose and do not have a acetyl group associated to the C-2 position of the pyranose ring.
   enzyme: sucrose 4-isovaleroyl-2-isovaleroyltransferase, encoded by ASAT3-P; evidence: PMID 25862303. Note: The genome of Solanum habrochaites has been shown to contain a number of ASAT3-like proteins in various accessions of this species which most likely contributes to the observed diversity of acylsucroses, which is especially manifested in the acyl decoration of furanose moiety of the sucrose scaffold [PMID 23054567, 25862303]. The accession 1731 of Solanum habrochaites expressed two ASAT3 genes, one which fell in a gene cluster of a phylogenetic tree characterized by primarily pyranose (P) acylation, i.e. ASAT3-P and one (ASAT3-F) which was responsible for acylating the furanose (F) moiety in the diverse acylsucroses found in this species. The molecular function of the ASAT3-P gene encoding protein from the Solanum habrochaites 1731 accession was characterized in in vitro assays with recombinant enzyme produced in and purified from the heterologous host E. coli. It could be shown that ASAT3-P was able to acylate the 2-position of the pyranose ring of sucrose-4-isovalerate using isovaleryl-CoA as acyl donor forming sucrose-2,4-diisovalerate in the process.

Genes (5): ASAT2, ASAT3, ASAT3-P, ASAT3-F, ASAT4
